LUM (Homo sapiens): relations recorded in Comparative Toxicogenomics Database
Gene-to-gene relations here were derived automatically, often by joining two papers through a shared chemical. They need not mean that one gene acts on the other.

LUM has its expression controlled by BMP4 [PMID 34480604]; EGF [PMID 34480604]; FGF1 [PMID 34480604]; FGF2 [PMID 34480604]; FGF9 [PMID 34480604]; HGF [PMID 34480604]; INHBA [PMID 34480604]; INS [PMID 28628672]; NOG [PMID 27188386]; WNT3A [PMID 34480604].
LUM has its state changed by ATOX1 [PMID 23896426, 32278528]; ATP7A [PMID 11350187, 14985339, 15467011, 15923132, 21336677, 23345593 and 5 more]; ATP7B [PMID 16549536, 23896426, 24368744, 24522273, 32278528]; CLDN3 [PMID 23053666, 23896426]; CLDN4 [PMID 23053666, 23896426]; MTHFR [PMID 23896426, 24583748]; SCO1 [PMID 21563821, 23896426]; SCO2 [PMID 21563821, 23345593, 23896426]; SELENBP1 [PMID 23720494, 23896426]; SLC31A1 [PMID 23896426, 25594011, 32278528]; SLC31A2 [PMID 23896426, 24522273]; SMIM1 [PMID 23720494, 23896426].
LUM is affected by 17beta-estradiol [PMID 22574217]; 2,2',4,4'-Tetrabromodiphenyl ether [PMID 31675489]; 2,3,7,8-tetrachlorodibenzodioxine [PMID 19933214, 20067830, 20106945, 21570461, 21632981, 26377647 and 2 more]; 2,4,6-tribromophenol [PMID 31675489]; 3,3',5,5'-tetrabromobisphenol A [PMID 31675489]; 3-Nitrobenzanthrone [PMID 34036453]; 3-isobutyl-1-methyl-7H-xanthine [PMID 28628672]; 4,4'-sulfonyldiphenol [PMID 28628672]; 8-Br-cAMP [PMID 22079614]; CHIR 99021 [PMID 34480604]; Copper; Dasatinib [PMID 20579391]; L-ascorbic acid [PMID 34480604]; L-ascorbic acid 2-phosphate [PMID 34480604]; N(alpha)-methyl-L-tryptophan [PMID 31054353]; N-methyl-4-phenylpyridinium [PMID 12710931]; Resveratrol [PMID 26667767]; S-(1,2-dichlorovinyl)-L-cysteine [PMID 33725128, 35811015]; U0126 [PMID 12710931]; XAV939 [PMID 34480604]; aflatoxin B1 [PMID 20106945, 32234424, 33354967]; aldehyde [PMID 25014914]; all-trans-retinoic acid [PMID 21934132, 23724009, 24977338]; antimycin A [PMID 33512557]; arotinoid acid [PMID 34480604].
LUM is affected by atrazine [PMID 22378314]; benzo[a]pyrene [PMID 20106945, 20713471, 21839799, 22316170, 27901495, 32234424]; bis(2-ethylhexyl) phthalate [PMID 28085963, 31163220]; bisphenol A [PMID 28628672, 28951153, 30951980, 31601247, 33296240]; bisphenol F [PMID 28628672]; butanal [PMID 26079696]; calcitriol [PMID 26485663]; cisplatin [PMID 20705681]; cortisol [PMID 34480604]; cyclosporin A [PMID 20106945]; cytarabine [PMID 21198554]; decabromodiphenyl ether [PMID 31675489]; dexamethasone [PMID 14618091, 20032058, 22733784, 25047013, 28628672, 34464682]; dorsomorphin [PMID 27188386]; doxorubicin [PMID 29803840]; indometacin [PMID 28628672]; lipopolysaccharide [PMID 26667767, 35811015]; methylmercury chloride [PMID 34089799]; mifepristone [PMID 17584828]; paclitaxel [PMID 20705681]; paracetamol [PMID 26690555, 29067470]; pentanal [PMID 26079696]; perfluorononanoic acid [PMID 32588087]; phenylmercury acetate [PMID 26272509, 27188386]; picoxystrobin [PMID 33512557].
LUM is affected by polychlorobiphenyl [PMID 21334430]; progesterone [PMID 21540246]; propanal [PMID 26079696]; raloxifene hydrochloride [PMID 14699072]; rotenone [PMID 33512557]; silicon dioxide [PMID 23806026, 25895662]; sodium arsenite [PMID 18812580, 34032870, 37682722]; sulforaphane [PMID 31838189]; tebufenpyrad [PMID 33512557]; testosterone enanthate [PMID 17440010]; thapsigargin [PMID 22378314]; triclosan [PMID 30510588]; tungsten molecular entity [PMID 28666766]; tunicamycin [PMID 22378314]; valproic acid [PMID 19101580, 23179753, 24383497, 24896083, 24935251, 26272509 and 3 more].